bZIP transcription factor complex, BATF3-BATF3
Organism: Homo sapiens
Complex Portal accession: CPX-7092
Also called: BATF3 transcription factor complex
Assembly: Homodimer

Transcription factor complex which binds to a specific DNA consensus sequence to regulate transcription. BATF3 has been implicated in the differentiation of CD8+ thymic conventional dendritic cells in the immune system but this may be as a heterodimer with other transcription factors.

Properties: Dimerization is mediated by the basic leucine-zipper (bZIP) 60-80 amino acid domain, consisting of a highly conserved DNA binding basic region and a more diversified leucine zipper dimerization region. The latter domain adopts an alpha helical structure where leucine, or leucine-like, side chains line up on the same side of the helix and interact with the alpha helix of the leucine zipper of the other family member to enable dimer formation. DNA binding specificity appears to be linked to low-affinity binding sites which guide transcription factors to their cognate target sites.

Gene Ontology: regulation of transcription by RNA polymerase II (GO:0006357); nucleus (GO:0005634); RNA polymerase II transcription regulatory region sequence-specific DNA binding (GO:0000977); DNA-binding transcription factor activity, RNA polymerase II-specific (GO:0000981); RNA polymerase II transcription regulator complex (GO:0090575)

Components:
- BATF3 (Basic leucine zipper transcriptional factor ATF-like 3, UniProt Q9NR55), 2 copies

Evidence: physical interaction evidence used in manual assertion (ECO:0000353); intact:EBI-26589489
References: PMID 28186491, PMID 23661758